Data on one enzyme class from the literature (BRENDA)

Natural substrates and products:
- 10-deoxysarpagine + [reduced NADPH-hemoprotein reductase] + O2 -> sarpagine + [oxidized NADPH-hemoprotein reductase] + H2O (most probably the natural substrate); Rauvolfia serpentina [Yu 2002]

Substrates and products:
- 10-deoxysarpagine + [reduced NADPH-hemoprotein reductase] + O2 -> sarpagine + [oxidized NADPH-hemoprotein reductase] + H2O; Rauvolfia serpentina [Yu 2002]

Inhibitors (-):
- Ancymidole (1.0 mM, 49% inhibition); Rauvolfia serpentina [Yu 2002]
- BAS 110 W (1 mM, complete inhibition); Rauvolfia serpentina [Yu 2002]
- BAS 111 W (1 mM, 84% inhibition); Rauvolfia serpentina [Yu 2002]
- CO (ratio CO:O2 of 9:1, 70% inhibition in the light, 80% inhibition under red light, 77% inhibition under blue light); Rauvolfia serpentina [Yu 2002]
- cytochrome c (0.01 mM, 46% inhibition); Rauvolfia serpentina [Yu 2002]
- ketoconazole (1 mM, 69% inhibition); Rauvolfia serpentina [Yu 2002]
- LAB 1500978 (1 mM, 74% inhibition); Rauvolfia serpentina [Yu 2002]
- Metyrapone (1 mM, 83% inhibition); Rauvolfia serpentina [Yu 2002]
- NADP+ (competitive inhibition); Rauvolfia serpentina [Yu 2002]
- Tetcyclacis (1 mM, 45% inhibition); Rauvolfia serpentina [Yu 2002]

KM:
- 0.0074 mM for 10-deoxysarpagine (35°C, pH 8.0); Rauvolfia serpentina [Yu 2002]

Localisation:
- membrane (associated); Rauvolfia serpentina [Yu 2002]

pH optimum:
- 8; Rauvolfia serpentina [Yu 2002]

Temperature optimum:
- 35 °C; Rauvolfia serpentina [Yu 2002]

Storage:
- -25°C, 20% sucrose, more than 3 months, no loss of activity; Rauvolfia serpentina [Yu 2002]

Enzyme: EC 1.14.14.136: deoxysarpagine hydroxylase.
Synonyms: EC 1.14.13.91
KEGG pathways: Biosynthesis of secondary metabolites; Indole alkaloid biosynthesis
MetaCyc pathways: ajmaline and sarpagine biosynthesis
Protein:
- Rauvolfia serpentina [Yu 2002]

References:
[Yu 2002] Yu, B.; Ruppert, M.; Stockigt, J. Deoxysarpagine hydroxylase--a novel enzyme closing a short side pathway of alkaloid biosynthesis in Rauvolfia (2002), Bioorg. Med. Chem., 10, 2479-2483.